MNXR151576: menaquinone biosynthesis protein-related

Reaction: 2-oxoglutarate + H(+) + isochorismate = CO2 + pyruvate + (1R,6R)-6-hydroxy-2-succinyl-cyclohexa-2,4-diene-1-carboxylate
Mass and charge balanced.
Compounds:
- 2-oxoglutarate (MNXM1368744; chebi:16810), C5H4O5, charge -2, SMILES O=C([O-])CCC(=O)C(=O)[O-]
- H(+) (MNXM1; mnx:PROTON), H, charge 1, SMILES [H+]
- isochorismate (MNXM799; chebi:29780), C10H8O6, charge -2, SMILES C=C(O[C@H]1C=CC=C(C(=O)[O-])[C@@H]1O)C(=O)[O-]
- CO2 (MNXM13; chebi:16526), CO2, charge 0, SMILES O=C=O
- pyruvate (MNXM23; chebi:15361), C3H3O3, charge -1, SMILES CC(=O)C(=O)[O-]
- (1R,6R)-6-hydroxy-2-succinyl-cyclohexa-2,4-diene-1-carboxylate (MNXM727528; chebi:58689), C11H10O6, charge -2, SMILES O=C([O-])CCC(=O)C1=CC=C[C@@H](O)[C@@H]1C(=O)[O-]
EC numbers: 2.2.1.9 (2-succinyl-5-enolpyruvyl-6-hydroxy-3-cyclohexene-1-carboxylic-acid synthase); 2.5.1.64 (Transferred entry: 2.2.1.9 and 4.2.99.20); 4.1.1.71 (2-oxoglutarate decarboxylase); 4.1.3.-; 4.2.99.20 (2-succinyl-6-hydroxy-2,4-cyclohexadiene-1-carboxylate synthase)

The same reaction in each source database:
- SABIO-RK 6435: 2-Oxoglutarate + Isochorismate = Pyruvate + CO2 + 2-Succinyl-6-hydroxy-2,4-cyclohexadiene-1-carboxylate
- ModelSEED rxn04675 (menaquinone biosynthesis protein-related; 2-oxoglutarate decarboxylase / 2-succinyl-6-hydroxy-2,4-cyclohexadiene-1-carboxylate synthase; 2-succinyl-6-hydroxy-2,4-cyclohexadiene-1-carboxylate synthase; R06860_c; isochorismate:2-oxoglutarate:cyclodienyltransferase(decarboxylating,; pyruvate-forming)): 2-Oxoglutarate + H+ + Isochorismate = CO2 + Pyruvate + SHCHC
